Source: MetaCyc pathway diagram

Processes:
1. H+ + ser => CO2 + ethanolamine
   catalysed by: serine decarboxylase
2. ATP + ethanolamine => O-phosphoethanolamine + ADP + H+
   catalysed by: ethanolamine kinase (needs or is activated by EGTA) (inhibited by o-phenanthroline, Ca2+); EKI 1 [cytoplasm]; ethanolamine kinase (inhibited by N-ethylmaleimide, EDTA, iodoacetamide); ethanolamine kinase
3. H+ + CTP + O-phosphoethanolamine => CDP-ethanolamine + diphosphate
   catalysed by: ethanolamine-phosphate cytidylyltransferase; CDP-ethanolamine synthase [mitochondrial outer membrane]; CDP-ethanolamine synthase [endoplasmic reticulum membrane]
4. CDP-ethanolamine + a 1,2-diacyl-sn-glycerol => H+ + an L-1-phosphatidylethanolamine + CMP
   catalysed by: aminoalcoholphosphotransferase (inhibited by CMP, Ca2+); hEPT1; aminoalcoholphosphotransferase (inhibited by Ca2+, CMP); hCEPT1 [endoplasmic reticulum membrane]

Pathway name: phosphatidylethanolamine biosynthesis II

Identifier: PWY4FS-6
